# PDGFR alpha

Organism: Homo sapiens
Source: Phospho.ELM

Substrates and sites (1):
- PDGFRA (platelet derived growth factor receptor alpha): Y754 PMLERKEVSKYSDIQRSLYDR; Y762 SKYSDIQRSLYDRPASYKKKS; Y988 ARMRVDSDNAYIGVTYKNEED; Y1018 DEQRLSADSGYIIPLPDIDPV; PMID 7523122, 9546424, 7535778
